A KEGG ortholog group

[Reactions catalysed]
- Hydrogen + Polysulfide(n) <=> Hydrogen sulfide + Polysulfide(n-1) (R10390)

[Pathways]
- Sulfur metabolism (map00920)
- Microbial metabolism in diverse environments (map01120)

This ortholog is sulfhydrogenase subunit delta.
KEGG ortholog K17994
Symbol: hydD
EC: 1.12.1.3, 1.12.1.5
